An enzyme

Reaction:
N2-succinyl-L-ornithine + 2-oxoglutarate = N-succinyl-L-glutamate 5-semialdehyde + L-glutamate

Reactions in KEGG:
N2-Succinyl-L-ornithine + 2-Oxoglutarate <=> N-Succinyl-L-glutamate 5-semialdehyde + L-Glutamate (R04217)

Substrates:
N2-succinyl-L-ornithine; 2-oxoglutarate

Products:
N-succinyl-L-glutamate 5-semialdehyde; L-glutamate

Pathways:
Arginine and proline metabolism (map00330)
Metabolic pathways (map01100)

Name of this enzyme: succinylornithine transaminase
EC 2.6.1.81
Class: Transferases > Transferring nitrogenous groups > Transaminases
Systematic name: N2-succinyl-L-ornithine:2-oxoglutarate 5-aminotransferase
Also called: succinylornithine aminotransferase; N2-succinylornithine 5-aminotransferase; AstC; SOAT; 2-N-succinyl-L-ornithine:2-oxoglutarate 5-aminotransferase

Comment:
A pyridoxal-phosphate protein. Also acts on N2-acetyl-L-ornithine and L-ornithine, but more slowly [3]. In Pseudomonas aeruginosa, the arginine-inducible succinylornithine transaminase, acetylornithine transaminase (EC 2.6.1.11) and ornithine aminotransferase (EC 2.6.1.13) activities are catalysed by the same enzyme, but this is not the case in all species [5]. This is the third enzyme in the arginine succinyltransferase (AST) pathway for the catabolism of arginine [1]. This pathway converts the carbon skeleton of arginine into glutamate, with the concomitant production of ammonia and conversion of succinyl-CoA into succinate and CoA. The five enzymes involved in this pathway are EC 2.3.1.109 (arginine N-succinyltransferase), EC 3.5.3.23 (N-succinylarginine dihydrolase), EC 2.6.1.81 (succinylornithine transaminase), EC 1.2.1.71 (succinylglutamate-semialdehyde dehydrogenase) and EC 3.5.1.96 (succinylglutamate desuccinylase) [3,6].

Orthologs:
succinylornithine aminotransferase (astC, K00840): E. coli astC

History:
EC 2.6.1.81 created 2006

References:
Vander Wauven C and Stalon V. Occurrence of succinyl derivatives in the catabolism of arginine in Pseudomonas cepacia. J Bacteriol 164:882-6 (1985) PMID:2865249
Schneider BL et al. Arginine catabolism and the arginine succinyltransferase pathway in Escherichia coli. J Bacteriol 180:4278-86 (1998) PMID:9696779
Cunin R et al. Biosynthesis and metabolism of arginine in bacteria. Microbiol Rev 50:314-52 (1986) PMID:3534538
Itoh Y. Cloning and characterization of the aru genes encoding enzymes of the catabolic arginine succinyltransferase pathway in Pseudomonas aeruginosa. J Bacteriol 179:7280-90 (1997) PMID:9393691
Stalon V et al. Catabolism of arginine, citrulline and ornithine by Pseudomonas and related bacteria. J Gen Microbiol 133:2487-95 (1987) PMID:3129535
